Organism: Homo sapiens
Source: Phospho.ELM

Substrates and sites (2):
- LTB4R (leukotriene B4 receptor): T308 VGFVAKLLEGTGSEASSTRRG; PMID 12077128
- NHERF1 (NHERF family PDZ scaffold protein 1): S290 SPRPALVRSASSDTSEELNSQ; PMID 10446210

Kinase or kinase group: GRK-6
